Recent progress in the imaging of c‐Met aberrant cancers with positron emission tomography
Recent progress in the imaging of c‐Met aberrant cancers with positron emission tomography. Giuseppe Floresta, et al. Med Res Rev. 2022 Jul;42(4):1588-1606. PMC9314990, F1

c‐Met/HGF signaling pathway and different classes of PET probes [Color figure can be viewed at wileyonlinelibrary.com]

Text mining of the figure suggests these Mus musculus genes: Hgf, ras, Ctnnb1
